FOXH1: innate immunity interactions
Curated in InnateDB. Organism: Homo sapiens.

ELAC2 interacts with FOXH1 (physical association). anti tag coimmunoprecipitation, fibroblast, kidney, PMID 16636667; affinity chromatography technology, PMID 16636667